allantoin degradation to ureidoglycolate I (urea producing) (MetaCyc pathway; reactions matched in BKMS-react)

1. (S)-allantoin + H2O = allantoate
   enzyme: allantoinase (EC 3.5.2.5) [Saccharomyces cerevisiae S288C DAL1; Escherichia coli K-12 allB; Arabidopsis thaliana ALN; Bacillus subtilis subsp. subtilis str. 168 allB]
   note: natural substrates
   ids: KEGG R02425; MetaCyc ALLANTOINASE-RXN; SABIO-RK 2360; BRENDA BR26107
2. allantoate + H2O = (S)-ureidoglycolate + urea
   enzyme: allantoicase (EC 3.5.3.4) [Saccharomyces cerevisiae S288C DAL2]
   note: natural substrates
   ids: KEGG R02422; MetaCyc ALLANTOICASE-RXN; SABIO-RK 219; BRENDA BR19262,BS381376
Gene names in square brackets are Swiss-Prot proteins with that EC number.